LINC02694
Organism: Homo sapiens
Identifier: Q8NAA6
Protein name: Putative uncharacterized protein encoded by LINC02694

Regulation collected from pathway and interaction resources:
1. FOXP3 (Forkhead box protein P3) regulates transcription of LINC02694 [HTRIdb; PMID 20554955]